Organism: Homo sapiens
Source: CORUM
Cell line: in vitro
Purification: gst pull down; electrophoretic mobility shift assay
Reference: PMID 11439184

Subunits (3):
- BMAL1 (basic helix-loop-helix ARNT like 1): Basic helix-loop-helix ARNT-like protein 1
- CLOCK (clock circadian regulator): Circadian locomoter output cycles protein kaput
- RARA (retinoic acid receptor alpha): Retinoic acid receptor alpha

Complex: BMAL1-CLOCK-RARA complex
Formation of the BMAL1-CLOCK-RARA complex negatively regulates CLOCK/BMAL1-mediated transcriptional activation of clock gene expression in vascular cells.
Functions: nucleus; regulation of DNA-templated transcription; cellular response to retinoic acid
Drugs: Using luciferase reporter gene experiments in NIH3T3 cells, it was shown that tretinoin inhibits the activity of the BMAL1-CLOCK-RARA complex (PMID: 11439184).
